Lactose + H2O <=> D-Glucose + beta-D-Galactose
KEGG reaction R06114

Equation:
Lactose + H2O <=> D-Glucose + beta-D-Galactose

Compounds:
H2O (C00001, H2O)
D-Glucose (C00031, C6H12O6)
beta-D-Galactose (C00962, C6H12O6)

Enzymes:
lactase (EC 3.2.1.108)
beta-galactosidase (EC 3.2.1.23)

Orthologs:
beta-galactosidase (lacZ, K01190): Arabidopsis AT3G54440; E. coli lacZ
lactase-phlorizin hydrolase (LCT, K01229): human LCT
evolved beta-galactosidase subunit alpha (ebgA, K12111): E. coli ebgA

Comment:
Same as: R01100
